lgals2b (ZFIN:ZDB-GENE-040426-1590)
GO-CAM causal activity model. Organism: Danio rerio.

Annotated activities:
- lgals2b has galactoside binding [PMID 14693912]
- lgals2b acts causally upstream of or within vasculature development [PMID 17043243]
- lgals2b acts causally upstream of or within sprouting angiogenesis [PMID 17043243]